One subsystem of iCstr1197FB23 (BioModels MODEL2304270003), a genome-scale metabolic model of Corynebacterium striatum: 3 reactions and 7 genes.

- 4-Aminobutanal + H2O + NAD+ → 4-Aminobutanoate + 2 H+ + NADH in the default. Aminobutyraldehyde dehydrogenase (EC 1.2.1.-, 1.2.1.19, 1.2.1.3), encoded by I6J27_03500 or I6J27_04585.
- H+ + Malonyl CoA → Acetyl-CoA + CO2 in the default. Malonyl-CoA Decarboxylase cytoplasmic (EC 4.1.1.9), encoded by I6J27_13245 and I6J27_13290 and I6J27_04275.
- Beta-Alanine + ATP + (R)-Pantoate → AMP + H+ + (R)-Pantothenate + Diphosphate in the default. Pantothenate synthase (EC 6.3.2.1), encoded by I6J27_04970 or I6J27_06205.

Genes: I6J27_03500, I6J27_04585, I6J27_13245, I6J27_13290, I6J27_04275, I6J27_04970, I6J27_06205

Subsystem: beta-Alanine metabolism